EC 3.4.22.62: caspase-9 (BRENDA) (part 1 of 6)
Reaction: strict requirement for an Asp residue at position P1 and with a marked preference for His at position P2. It has a preferred cleavage sequence of Leu-Gly-His-Asp-/-Xaa
Class: Hydrolases > Acting on peptide bonds (peptidases) > Cysteine endopeptidases
Synonyms: APAF, Apaf-3, apoptotic protease activating factor 3, apoptotic protease Mch-6, C14.010, CASP-9, casp9, casp9-gamma, caspase 9, caspase-9, ICE-LAP6, ICE-like apoptotic protease 6, Mch6

Protein:
- Homo sapiens, Xenopus laevis, Mus musculus, Rattus norvegicus, Macaca mulatta, Cricetulus griseus, Bos taurus, Mus musculus C57/BL6J [Allan 2003, Chou 2000, Kuida 2000, Rodriguez 1999, Zhivotovsky 1999, Pan 1998, Nakajima 2000, Garcia-Calvo 1998, Garcia-Calvo 1999, Li 1997, Srinivasula 1998, Cardone 1998, Chang 2000, Thornberry 1997, Soung 2006, Johnson 2004, Takayama 2004, Marsden 2006, Lin 2006, Schamberger 2005, Cheung 2006, Martelli 2004, Kasili 2004, Akasaki 2006, Peluffo 2006a]
- further papers [Oberholzer 2006, Imao 2006, Maglione 2006, Pop 2006, Yi 2006, Lemaire 2005, Cepero 2005, Sadhukhan 2006, Peluffo 2006b, Papandile 2004, Lysiak 2007, Saikumar 2007, Uchiyama 2007, Samraj 2006, Furuta 2007, Chen 2007, Martin 2008, Yun 2007, Samraj 2007, Allan 2007, Gyrd-Hansen 2006, Coen 2007, Loureiro 2007, Kuckleburg 2008, Darwish 2010]
- further papers [Jeong 2011, Abou-Kandil 2011, Wu 2011, Li 2011, Du 2012, Bourguet 2014, Huber 2012a, Lu 2014, Brentnall 2013, Nie 2014, Wuerstle 2012, Blanch 2014, Huber 2012b]
- C57BL, wild type and p53KO mice; Mus musculus [Yi 2009]
- Wistar; Rattus norvegicus, Rattus norvegicus Wistar [Aprigliano 2008]
- gene CSP9; Cyprinus carpio [Gao 2013]
- gene Lyccasp9; Larimichthys crocea [Mu 2010]
- neonatal Wistar rats; Rattus norvegicus [Yan 2008]
- neonatal rats; Rattus norvegicus [Mondragon 2008]
- newborn piglet; Sus scrofa [Mishra 2004, Mishra 2006]
- newborn piglets, aged 2-5 days; Sus scrofa [Levenbrown 2008]
- CASP9 (P55211); Homo sapiens [Duan H.; Orth K.; Chinnaiyan A.M.; Poirier G.G.; Froelich C.J.; He W.W.; Dixit V.M. 1996, Srinivasula 1996, Seol 1999, Wang 2006, Yin 2006, Eeva 2009, Day 2008, Yamakawa 2008, Zuo 2009, Seifert 2008, Yiang 2008, Tichy 2008, Conte da Frota 2008, Yasuda 2009, Mondragon 2008, Checinska 2009, Zhao 2009, Mukherjee 2009, Wei 2015, Diaconu 2017]
- CASP9 (P55211) (multiple sclerosis (MS) patients); Homo sapiens [Andreoli 2009]
- Casp9 (Q9R0T0); Mus musculus [Kim 2009, Lee 2008, Jen 2009, McDonnell 2008, Murray 2008]
- Casp9 (Q9R0T0) (6-week-old female CD1 mice); Mus musculus [Arnault 2008]
- Casp9 (Q9R0T0) (Dyrk1A+/- and tgYAC152f7 genotypes); Mus musculus [Laguna 2008]
- Casp9 (Q9R0T0) (murine model for cell therapy-induced type I diabetes); Mus musculus [de Witte 2008]

Natural substrates and products:
- NO generated during hypoxia leads to activation of caspase-9 and results in initiation of caspase-cascade-dependent hypoxic neuronal death; Sus scrofa [Mishra 2006]
- a peroxisome proliferator-activated receptor-gamma agonist, troglitazone, facilitates caspase-8 and -9 activities by increasing the enzymatic activity of protein-tyrosine phosphatase-1B on human glioma cells; Homo sapiens [Akasaki 2006]
- acetylserotonin-O-methyltransferase-like protein identified as a candidate substrate of caspase-9, cytoskeletal proteins associated with un-processed caspase-9 are potential candidates for structural stabilization or as caspase substrates during apoptosis; Homo sapiens [Checinska 2009]
- activated caspase-9 prevents the accessibility of cytochrome c to complex III, resulting in the production of reactive oxygen species, and that effector caspases may depolarize mitochondria to terminate ROS production and preserve an apoptotic phenotype; Mus musculus [Cepero 2005]
- activation of caspase-9 is a key step for execution of the maternally preset program of apoptosis shortly after midblastula transition in Xenopus early embryos; Xenopus laevis [Takayama 2004]
- although Apaf-1 and caspase-9 are essential for mast cell apoptosis, neither is required for the functional or clonogenic death of the cells, which may be due to mitochondrial dysfunction; Mus musculus [Marsden 2006]
- caspase-2, -3, -8 and -9 are expressed and active in the rhesus monkey corpus luteum throughout the luteal phase of the natural menstrual cycle. The primary luteotropic hormone of corpus luteum can enhance the activity of effector caspases (-2, -8, and -9) after 3-day exposure; Macaca mulatta [Peluffo 2006a]
- caspase-2, -3, -8 and -9 are expressed and active in the rhesus monkey corpus luteum throughout the luteal phase of the natural menstrual cycle. The primary luteotropic hormone of corpus luteum, can enhance the activity of effector caspases (-2, -8, and -9) after 3-day exposure; Macaca mulatta [Peluffo 2006a]
- caspase-8-cleaved caspase-9 induces lysosomal membrane permeabilization but fails to activate the effector caspases whereas apoptosome-dependent activation of caspase-9 can trigger both events. Caspase-9 plays a dual role in cell death signaling, as an activator of effector caspases and lysosomal membrane permeabilization; Mus musculus [Gyrd-Hansen 2006]
- caspase-9 is dispensable for activation of cyclin-dependent kinase 5 during cell death; Mus musculus [Lin 2006]
- caspase-9 is involved in endoplasmic reticulum stress-induced apoptosis; Homo sapiens [Cheung 2006]
- caspase-9 is possibly involved in the apoptotic cell death in batch and fed-batch cultures of CHO cells; Cricetulus griseus [Yun 2007]
- caspase-9 plays a crucial role in the initiation of the initiation phase of the intrinsic apoptosis pathway. Caspase-9 gene mutation may not contribute to the pathogenesis of human cancer (gastric, colorectal and lung carcinomas); Homo sapiens [Soung 2006]
- caspase-9 plays a marginal role in serum starcvation-induced apoptosis. caspase-9 sequestration represents a cellular mechanism to impair apoptosome assembly; Rattus norvegicus [Schamberger 2005]
- caspase-9 plays a marginal role in serum starvation-induced apoptosis. Caspase-9 sequestration represents a cellular mechanism to impair apoptosome assembly; Rattus norvegicus [Schamberger 2005]
- caspase-9 signaling cascade induces feedback disruption of the mitochondrion during apoptosis through cleavage of anti-apoptotic Bcl-2, Bcl-xL, and Mcl-1; Homo sapiens [Chen 2007]
- detection of both caspase-8 and caspase-9 activity in oocytes shows that unfertilized oocytes have the machinery to undergo apoptosis by using either the extrinsic (caspase-8 dependent) or intrinsic (caspase-9 dependent) pathways; Mus musculus [Papandile 2004]
- differential caspase-9-dependent signaling pathway between tumor necrosis factor receptor- and Fas-mediated hepatocyte apoptosis; Mus musculus [Imao 2006]
- effect of fluoride treatment (NaF) on osteoblast proliferation, apoptosis and expression of caspase-9 mRNA in vitro; Rattus norvegicus [Yan 2008]
- endothelial cell apoptosis induced by bacteria-activated platelets requires caspase-8 and -9 and generation of reactive oxygen species; Bos taurus [Kuckleburg 2008]
- knockdown of the cellular-FLICE inhibitory protein (c-FLIP) using small interfering RNA (siRNA) triggers ligand-independent caspase-9-dependent spontaneous apoptosis; Homo sapiens [Day 2008]
- local apoptosis of lymphatic tissue in polymicrobial sepsis is processed dependent on caspase-9; Mus musculus [Oberholzer 2006]
- mechanisms of caspase-9 activation mediated by reactive oxygen species (ROS), caspase-9 activation facilitated by cellular oxidative state; Homo sapiens [Zuo 2009]
- mitochondria-dependent caspase activation for mediation of isorhamnetin-induced apoptosis; Mus musculus [Lee 2008]
- phosphorylation of caspase-9 at Thr125 by the protein kinase DYRK1A inhibits its cleavage and activation; Mus musculus [Laguna 2008]
- the linker between the large and small subunits contains the caspase-9 auto-cleavage site (D315). Cleavage at this site generates the p35/p12 form of caspase-9. The p35/p12 form can be further processed by caspase-3 by cleavage at site D330, generating caspase-9; Homo sapiens [Wuerstle 2012]
- threshold for the activation of caspase-9 through basal inhibitory phosphorylation at Thr125, catalyzed by the protein kinase DYRK1A; Homo sapiens [Seifert 2008]
- Bcl-2 + H2O -> ?; Homo sapiens [Nie 2014]
- BclxL + H2O -> ?; Homo sapiens [Nie 2014]
- inactive Bid + H2O -> active tBid + ? (cleavage at amino acid 59); Mus musculus [Brentnall 2013]
- inactive procaspase-7 variant C186A + H2O -> active caspase-7 variant C186A + ?; Homo sapiens [Huber 2012a]
- L-histidine decarboxylase precursor + H2O -> ? (in P-815 cells, histamine synthesis is augmented through the post-translational cleavage of L-histidine decarboxylase, which is mediated by caspase-9); Mus musculus, Mus musculus BDF1 [Furuta 2007]
- poly (ADP-ribose) polymerase + H2O -> ? (i.e. PARP); Homo sapiens [Jeong 2011]
- pro-caspase-2L + H2O -> caspase-2L + ? (mechanisms of apoptotic pathways controlling fragmentation of unfertilized ovulated oocyte, caspase-3 and caspase-2L (long isoform) transcripts and proteins present in oocytes during ealy stages of meiosis, zymogen and cleaved forms); Mus musculus [Arnault 2008]
- pro-caspase-3 + H2O -> ?; Rattus norvegicus, Rattus norvegicus Wistar [Aprigliano 2008]
- pro-caspase-3 + H2O -> ? (activated caspase-9 cleaves and activates caspase-3); Homo sapiens [Li 1997]
- pro-caspase-3 + H2O -> active caspase-3 + caspase-3 propeptide; Mus musculus [Brentnall 2013]
- pro-caspase-3 + H2O -> caspase-3 + ?; Rattus norvegicus, Homo sapiens [Mondragon 2008, Zhao 2009]
- pro-caspase-3 + H2O -> caspase-3 + ? (caspase-9/-3 activation in differentiated cells can be prevented by protein kinase C (PKC) and the mitogen activated protein kinase (MEK) signaling pathways); Homo sapiens [Yiang 2008]
- pro-caspase-3 + H2O -> caspase-3 + ? (high linear energy transfer (LET) radiation enhances apoptosis by activation of caspase-3 through caspase-9); Homo sapiens [Yamakawa 2008]
- pro-caspase-3 + H2O -> caspase-3 + ? (induction of oxidative cell death by marine sponge extracts of Polymastia janeirensis mediated through caspase-9 apoptotic pathway); Homo sapiens [Conte da Frota 2008]
- pro-caspase-3 + H2O -> caspase-3 + ? (mechanisms of adenosine-induced apoptosis in human colonic cancer cells); Homo sapiens [Yasuda 2009]
- pro-caspase-3 + H2O -> caspase-3 + ? (mechanisms of apoptosis induced by ionizing radiation on cell lines with a different status of p53 (TP53 tumor suppressor gene), extrinsic (caspase-8 dependent) and intrinsic (caspase-9 dependent) pathways activated); Homo sapiens [Tichy 2008]
- pro-caspase-3 + H2O -> caspase-3 + ? (mechanisms of apoptotic pathways controlling fragmentation of unfertilized ovulated oocyte, caspase-9, caspase-3 and caspase-2L (long isoform) transcripts and proteins present in oocytes during ealy stages of meiosis, zymogen and cleaved forms); Mus musculus [Arnault 2008]
- pro-caspase-3 + H2O -> caspase-3 + ? (mechanisms of cordycepin-induced apoptosis, activation of caspase-9, caspase-3 and caspase-7); Mus musculus [Jen 2009]
- pro-caspase-3 + H2O -> caspase-3 + ? (modification at Ser196 results in alterations of proteolytic cleavage of procaspase-9 and caspase-9 activity); Sus scrofa [Levenbrown 2008]
- pro-caspase-3 + H2O -> caspase-3 + ? (requirement of caspase-3 for cell differentiation, activation of caspase-3 by caspase-9 promotes differentiation of skeletal myoblasts into myotubes); Mus musculus [Murray 2008]
- pro-caspase-3 + H2O -> caspase-3 + ? (signalling pathways of CD20-induced apoptosis analyzed by using the chimeric mouse-human anti-CD20 antibody rituximab, activation of caspase-9 essential for rituximab-mediated apoptosis, mitochondrial role in rituximab-induced apoptosis, overexpression of caspase-9 inhibits the rituximab-induced activation of caspase-3); Homo sapiens [Eeva 2009]
- pro-caspase-3 + H2O -> caspase-3 + caspase-3 propeptide; Homo sapiens [Wuerstle 2012]
- pro-caspase-7 + H2O -> caspase-7 + ? (mechanisms of cordycepin-induced apoptosis, activation of caspase-9, caspase-3 and caspase-7); Mus musculus [Jen 2009]
- pro-caspase-9 + H2O -> caspase-9 (modification at Ser196 results in alterations of proteolytic cleavage of procaspase-9 and caspase-9 activity); Sus scrofa [Levenbrown 2008]
- pro-caspase-9 + H2O -> caspase-9 + ? (auto-processing, apoptosis induced by tumor necrosis factor (TNF)-alpha promotes dephosphorylation of caspase-9 by casein kinase 2 (CK2), phosphorylation by casein kinase 2 decreases susceptibility of caspase-9 to cleavage by active caspase-8); Mus musculus [McDonnell 2008]
- procaspase-3 + H2O -> caspase-3 + ?; Homo sapiens [Yin 2006]
- procaspase-7 + H2O -> caspase-7 + ?; Homo sapiens [Jeong 2011]
- retinoblastoma protein Rb + H2O -> p76Rb + ? (caspase-9 interferes, upstream of the mitochondrion, with P53-induced apoptosis in both immortalized and primary fibroblasts. The involvement of caspase-9 in a premitochondrial protective pathway results from the cleavage of retinoblastoma protein Rb (tumor suppressor), at a LExD site, into a p76Rb form, which antagonizes p53-induced apoptosis); Rattus norvegicus [Lemaire 2005]

References:
[Duan H.; Orth K.; Chinnaiyan A.M.; Poirier G.G.; Froelich C.J.; He W.W.; Dixit V.M. 1996] Duan H.; Orth K.; Chinnaiyan A.M.; Poirier G.G.; Froelich C.J.; He W.W.; Dixit V.M. ICE-LAP6, a novel member of the ICE/Ced-3 gene family, is activated by the cytotoxic T cell protease granzyme B (1996), J. Biol. Chem., 271, 16720-16724.
[Srinivasula 1996] Srinivasula, S.M.; Fernandes-Alnemri, T.; Zangrilli, J.; Robertson, N.; Armstrong, R.C.; Wang, L.; Trapani, J.A.; Tomaselli, K.J.; Litwack, G.; Alnemri E.S. The Ced-3/interleukin 1beta converting enzyme-like homolog Mch6 and the lamin-cleaving enzyme Mch2alpha are substrates for the apoptotic mediator CPP32 (1996), J. Biol. Chem., 271, 27099-27106.
[Seol 1999] Seol, D.W.; Billiar, T.R. A caspase-9 variant missing the catalytic site is an endogenous inhibitor of apoptosis (1999), J. Biol. Chem., 274, 2072-2076.
[Allan 2003] Allan, L.A.; Morrice, N.; Brady, S.; Magee, G.; Pathak, S.; Clarke, P.R. Inhibition of caspase-9 through phosphorylation at Thr 125 by ERK MAPK (2003), Nat. Cell Biol., 5, 647-654.
[Chou 2000] Chou, K.C.; Tomasselli, A.G.; Heinrikson, R.L. Prediction of the tertiary structure of a caspase-9/inhibitor complex (2000), FEBS Lett., 470, 249-256.
[Kuida 2000] Kuida, K. Caspase-9 (2000), Int. J. Biochem. Cell Biol., 32, 121-124.
[Rodriguez 1999] Rodriguez, J.; Lazebnik, Y. Caspase-9 and APAF-1 form an active holoenzyme (1999), Genes Dev., 13, 3179-3184.
[Zhivotovsky 1999] Zhivotovsky, B.; Samali, A.; Gahm, A.; Orrenius, S. Caspases: their intracellular localization and translocation during apoptosis (1999), Cell Death Differ., 6, 644-651.
[Pan 1998] Pan, G.; O'Rourke, K.; Dixit, V.M. Caspase-9, Bcl-XL, and Apaf-1 form a ternary complex (1998), J. Biol. Chem., 273, 5841-5845.
[Nakajima 2000] Nakajima, K.; Takahashi, A.; Yaoita, Y. Structure, expression, and function of the Xenopus laevis caspase family (2000), J. Biol. Chem., 275, 10484-10491.
[Garcia-Calvo 1998] Garcia-Calvo, M.; Peterson, E.P.; Leiting, B.; Ruel, R.; Nicholson, D.W.; Thornberry, N.A. Inhibition of human caspases by peptide-based and macromolecular inhibitors (1998), J. Biol. Chem., 273, 32608-32613.
[Garcia-Calvo 1999] Garcia-Calvo, M.; Peterson, E.P.; Rasper, D.M.; Vaillancourt, J.P.; Zamboni, R.; Nicholson, D.W.; Thornberry, N.A. Purification and catalytic properties of human caspase family members (1999), Cell Death Differ., 6, 362-369.
[Li 1997] Li, P.; Nijhawan, D.; Budihardjo, I.; Srinivasula, S.M.; Ahman, M.; Alnemric, E.S.; Wang, X. Cytochrome c and dATP-dependent formation of Apaf-1/caspase-9 complex initiates an apoptotic protease cascade (1997), Cell, 91, 479-489.
[Srinivasula 1998] Srinivasula, S.M.; Ahmad, M.; Fernandes-Alnemric, T.; Alnemri, E.S. Autoactivation of procaspase-9 by Apaf-1-mediated oligomerization (1998), Mol. Cell, 1, 949-957.
[Cardone 1998] Cardone, M.H.; Roy, N.; Stennicke, H.R.; Salvesen, G.S.; Franke, T.F.; Stanbridge, E.; Frisch, S.; Reed, J.C. Regulation of cell death protease caspase-9 by phosphorylation (1998), Science, 282, 1318-1321.
[Chang 2000] Chang, H.Y.; Yang, X. Proteases from cell suicide: functions and regulation of caspases (2000), Microbiol. Mol. Biol. Rev., 64, 821-846.
[Thornberry 1997] Thornberry, N.A.; Rano, T.A.; Peterson, E.P.; et al. A combinatorial approach defines specificities of members of the caspase family and granzyme B. Functional relationships established for key mediators of apoptosis (1997), J. Biol. Chem., 272, 17907-17911.
[Soung 2006] Soung, Y.H.; Lee, J.W.; Kim, S.Y.; Park, W.S.; Nam, S.W.; Lee, J.Y.; Yoo, N.J.; Lee, S.H. Mutational analysis of proapoptotic caspase-9 gene in common human carcinomas (2006), APMIS, 114, 292-297.
[Johnson 2004] Johnson, C.R.; Jarvis, W.D. Caspase-9 regulation: an update (2004), Apoptosis, 9, 423-427.
[Takayama 2004] Takayama, E.; Higo, T.; Kai, M.; Fukasawa, M.; Nakajima, K.; Hara, H.; Tadakuma, T.; Igarashi, K.; Yaoita, Y.; Shiokawa, K. Involvement of caspase-9 in execution of the maternal program of apoptosis in Xenopus late blastulae overexpressed with S-adenosylmethionine decarboxylase (2004), Biochem. Biophys. Res. Commun., 325, 1367-1375.
[Marsden 2006] Marsden, V.S.; Kaufmann, T.; Oreilly, L.A.; Adams, J.M.; Strasser, A. Apaf-1 and caspase-9 are required for cytokine withdrawal-induced apoptosis of mast cells but dispensable for their functional and clonogenic death (2006), Blood, 107, 1872-1877.
[Lin 2006] Lin, L.; Zakeri, Z. p53, Apaf-1, caspase-3, and -9 are dispensable for Cdk5 activation during cell death (2006), Cell Death Differ., 13, 141-150.
[Schamberger 2005] Schamberger, C.J.; Gerner, C.; Cerni, C. Caspase-9 plays a marginal role in serum starvation-induced apoptosis (2005), Exp. Cell Res., 302, 115-128.
[Cheung 2006] Cheung, H.H.; Lynn Kelly, N.; Liston, P.; Korneluk, R.G. Involvement of caspase-2 and caspase-9 in endoplasmic reticulum stress-induced apoptosis: a role for the IAPs (2006), Exp. Cell Res., 312, 2347-2357.
[Martelli 2004] Martelli, A.M.; Cappellini, A.; Tazzari, P.L.; Billi, A.M.; Tassi, C.; Ricci, F.; Fala, F.; Conte, R. Caspase-9 is the upstream caspase activated by 8-methoxypsoralen and ultraviolet-A radiation treatment of Jurkat T leukemia cells and normal T lymphocytes (2004), Haematologica, 89, 471-479.
[Kasili 2004] Kasili, P.M.; Song, J.M.; Vo-Dinh, T. Optical sensor for the detection of caspase-9 activity in a single cell (2004), J. Am. Chem. Soc., 126, 2799-2806.
[Akasaki 2006] Akasaki, Y.; Liu, G.; Matunda, H.H.; Ng, H.; Yuan, X.; Zeng, Z.; Black, K.L.; Yu, J.S. A peroxisome proliferator-activated receptor-gamma agonist, troglitazone, facilitates caspase-8 and -9 activities by increasing the enzymatic activity of protein-tyrosine phosphatase-1B on human glioma cells (2006), J. Biol. Chem., 281, 6165-6174.
[Peluffo 2006a] Peluffo, M.C.; Young, K.A.; Stouffer, R.L. Dynamic expression of caspase-2, -3, -8, and -9 proteins and enzyme activity, but not messenger ribonucleic acid, in the monkey corpus luteum during the menstrual cycle (2006), J. Clin. Endocrinol. Metab., 90, 2327-2335.
[Oberholzer 2006] Oberholzer, C.; Tschoeke, S.K.; Moldawer, L.L.; Oberholzer, A. Local thymic caspase-9 inhibition improves survival during polymicrobial sepsis in mice (2006), J. Mol. Med., 84, 389-395.
[Wang 2006] Wang, P.; Shi, T.; Ma, D. Cloning of a novel human caspase-9 splice variant containing only the CARD domain (2006), Life Sci., 79, 934-940.
[Imao 2006] Imao, M.; Nagaki, M.; Imose, M.; Moriwaki, H. Differential caspase-9-dependent signaling pathway between tumor necrosis factor receptor- and Fas-mediated hepatocyte apoptosis in mice (2006), Liver Int., 26, 137-146.
[Maglione 2006] Maglione, V.; Cannella, M.; Gradini, R.; Cislaghi, G.; Squitieri, F. Huntingtin fragmentation and increased caspase 3, 8, and 9 activities in lymphoblasts with heterozygous and homozygous Huntington's disease mutation (2006), Mech. Ageing Dev., 127, 213-216.
[Yin 2006] Yin, Q.; Park, H.H.; Chung, J.Y.; Lin, S.C.; Lo, Y.C.; da Graca, L.S.; Jiang, X.; Wu, H. Caspase-9 holoenzyme is a specific and optimal procaspase-3 processing machine (2006), Mol. Cell, 22, 259-268.
[Pop 2006] Pop, C.; Timmer, J.; Sperandio, S.; Salvesen, G.S. The apoptosome activates caspase-9 by dimerization (2006), Mol. Cell, 22, 269-275.
[Yi 2006] Yi, X.; Wang, J.; Seol, D.W.; Dong, Z. Characterization of cell clones stably transfected with short form caspase-9: apoptotic resistance and Bcl-XL expression (2006), Mol. Cell. Biochem., 282, 1-12.
[Mishra 2004] Mishra, O.P.; Delivoria-Papadopoulos, M. ATP and cytochrome c-dependent inhibition of caspase-9 activity in the cerebral cortex of newborn piglets (2004), Neurosci. Lett., 364, 119-123.
[Mishra 2006] Mishra, O.P.; Delivoria-Papadopoulos, M. Effect of neuronal nitric oxide synthase inhibition on caspase-9 activity during hypoxia in the cerebral cortex of newborn piglets (2006), Neurosci. Lett., 401, 81-85.
[Lemaire 2005] Lemaire, C.; Godefroy, N.; Costina-Parvu, I.; Rincheval, V.; Renaud, F.; Trotot, P.; Bouleau, S.; Mignotte, B.; Vayssiere, J.L. Caspase-9 can antagonize p53-induced apoptosis by generating a p76(Rb) truncated form of Rb (2005), Oncogene, 24, 3297-3308.
[Cepero 2005] Cepero, E.; King, A.M.; Coffey, L.M.; Perez, R.G.; Boise, L.H. Caspase-9 and effector caspases have sequential and distinct effects on mitochondria (2005), Oncogene, 24, 6354-6366.
[Sadhukhan 2006] Sadhukhan, R.; Leone, J.W.; Lull, J.; Wang, Z.; Kletzien, R.F.; Heinrikson, R.L.; Tomasselli, A.G. An efficient method to express and refold a truncated human procaspase-9: a caspase with activity toward Glu-X bonds (2006), Protein Expr. Purif., 46, 299-308.
[Peluffo 2006b] Peluffo, M.C.; Bussmann, L.; Stouffer, R.L.; Tesone, M. Expression of caspase-2, -3, -8 and -9 proteins and enzyme activity in the corpus luteum of the rat at different stages during the natural estrous cycle (2006), Reproduction, 132, 465-475.
[Papandile 2004] Papandile, A.; Tyas, D.; OMalley, D.M.; Warner, C.M. Analysis of caspase-3, caspase-8 and caspase-9 enzymatic activities in mouse oocytes and zygotes (2004), Zygote, 12, 57-64.
[Lysiak 2007] Lysiak, J.J.; Zheng, S.; Woodson, R.; Turner, T.T. Caspase-9-dependent pathway to murine germ cell apoptosis: mediation by oxidative stress, BAX, and caspase 2 (2007), Cell Tissue Res., 328, 411-419.
[Saikumar 2007] Saikumar, P.; Mikhailova, M.; Pandeswara, S.L. Regulation of caspase-9 activity by differential binding to the apoptosome complex (2007), Front. Biosci., 12, 3343-3354.
[Uchiyama 2007] Uchiyama, R.; Kawamura, I.; Fujimura, T.; Kawanishi, M.; Tsuchiya, K.; Tominaga, T.; Kaku, T.; Fukasawa, Y.; Sakai, S.; Nomura, T.; Mitsuyama, M. Involvement of caspase-9 in the inhibition of necrosis of RAW 264 cells infected with Mycobacterium tuberculosis (2007), Infect. Immun., 75, 2894-2902.
[Samraj 2006] Samraj, A.K.; Keil, E.; Ueffing, N.; Schulze-Osthoff, K.; Schmitz, I. Loss of caspase-9 provides genetic evidence for the type I/II concept of CD95-mediated apoptosis (2006), J. Biol. Chem., 281, 29652-29659.
[Furuta 2007] Furuta, K.; Nakayama, K.; Sugimoto, Y.; Ichikawa, A.; Tanaka, S. Activation of histidine decarboxylase through post-translational cleavage by caspase-9 in a mouse mastocytoma P-815 (2007), J. Biol. Chem., 282, 13438-13446.
[Chen 2007] Chen, M.; Guerrero, A.D.; Huang, L.; Shabier, Z.; Pan, M.; Tan, T.H.; Wang, J. Caspase-9-induced mitochondrial disruption through cleavage of anti-apoptotic BCL-2 family members (2007), J. Biol. Chem., 282, 33888-33895.
[Martin 2008] Martin, M.C.; Allan, L.A.; Mancini, E.J.; Clarke, P.R. The docking interaction of caspase-9 with ERK2 provides a mechanism for the selective inhibitory phosphorylation of caspase-9 at threonine 125 (2008), J. Biol. Chem., 283, 3854-3865.
[Yun 2007] Yun, C.Y.; Liu, S.; Lim, S.F.; Wang, T.; Chung, B.Y.; Jiat Teo, J.; Chuan, K.H.; Soon, A.S.; Goh, K.S.; Song, Z. Specific inhibition of caspase-8 and -9 in CHO cells enhances cell viability in batch and fed-batch cultures (2007), Metab. Eng., 9, 406-418.
[Samraj 2007] Samraj, A.K.; Sohn, D.; Schulze-Osthoff, K.; Schmitz, I. Loss of caspase-9 reveals its essential role for caspase-2 activation and mitochondrial membrane depolarization (2007), Mol. Biol. Cell, 18, 84-93.
[Allan 2007] Allan, L.A.; Clarke, P.R. Phosphorylation of caspase-9 by CDK1/cyclin B1 protects mitotic cells against apoptosis (2007), Mol. Cell, 26, 301-310.
[Gyrd-Hansen 2006] Gyrd-Hansen, M.; Farkas, T.; Fehrenbacher, N.; Bastholm, L.; Hoyer-Hansen, M.; Elling, F.; Wallach, D.; Flavell, R.; Kroemer, G.; Nylandsted, J.; Jaeaettelae, M. Apoptosome-independent activation of the lysosomal cell death pathway by caspase-9 (2006), Mol. Cell. Biol., 26, 7880-7891.
[Coen 2007] Coen, L.; Le Blay, K.; Rowe, I.; Demeneix, B.A. Caspase-9 regulates apoptosis/proliferation balance during metamorphic brain remodeling in Xenopus (2007), Proc. Natl. Acad. Sci. USA, 104, 8502-8507.
[Loureiro 2007] Loureiro, B.; Brad, A.M.; Hansen, P.J. Heat shock and tumor necrosis factor-alpha induce apoptosis in bovine preimplantation embryos through a caspase-9-dependent mechanism (2007), Reproduction, 133, 1129-1137.
[Kuckleburg 2008] Kuckleburg, C.J.; Tiwari, R.; Czuprynski, C.J. Endothelial cell apoptosis induced by bacteria-activated platelets requires caspase-8 and -9 and generation of reactive oxygen species (2008), Thromb. Haemost., 99, 363-372.
[Eeva 2009] Eeva, J.; Nuutinen, U.; Ropponen, A.; Maettoe, M.; Eray, M.; Pellinen, R.; Wahlfors, J.; Pelkonen, J. The involvement of mitochondria and the caspase-9 activation pathway in rituximab-induced apoptosis in FL cells (2009), Apoptosis, 14, 687-698.
[Yan 2008] Yan, X.; Feng, C.; Chen, Q.; Li, W.; Wang, H.; Lv, L.; Smith, G.W.; Wang, J. Effects of sodium fluoride treatment in vitro on cell proliferation, apoptosis and caspase-3 and caspase-9 mRNA expression by neonatal rat osteoblasts (2008), Arch. Toxicol., 83, 451-458.
[Yi 2009] Yi, J.Y.; Hirabayashi, Y.; Choi, Y.K.; Kodama, Y.; Kanno, J.; Han, J.H.; Inoue, T.; Yoon, B.I. Benzene activates caspase-4 and -12 at the transcription level, without an association with apoptosis, in mouse bone marrow cells lacking the p53 gene (2009), Arch. Toxicol., 83, 795-803.
[Day 2008] Day, T.W.; Huang, S.; Safa, A.R. c-FLIP knockdown induces ligand-independent DR5-, FADD-, caspase-8-, and caspase-9-dependent apoptosis in breast cancer cells (2008), Biochem. Pharmacol., 76, 1694-1704.
[Kim 2009] Kim, S.J.; Shin, B.G.; Choi, I.Y.; Kim, D.H.; Kim, M.C.; Myung, N.Y.; Moon, P.D.; Lee, J.H.; An, H.J.; Kim, N.H.; Lee, J.Y.; So, H.S.; Park, R.K.; Jeong, H.J.; Um, J.Y.; Kim, H.M.; Hong, S.H. Hwanggunchungyitang prevents cadmium-induced ototoxicity through suppression of the activation of caspase-9 and extracellular signal-related kinase in auditory HEI-OC1 cells (2009), Biol. Pharm. Bull., 32, 213-219.
[Lee 2008] Lee, H.J.; Lee, H.J.; Lee, E.O.; Ko, S.G.; Bae, H.S.; Kim, C.H.; Ahn, K.S.; Lu, J.; Kim, S.H. Mitochondria-cytochrome C-caspase-9 cascade mediates isorhamnetin-induced apoptosis (2008), Cancer Lett., 270, 342-353.
[Yamakawa 2008] Yamakawa, N.; Takahashi, A.; Mori, E.; Imai, Y.; Furusawa, Y.; Ohnishi, K.; Kirita, T.; Ohnishi, T. High LET radiation enhances apoptosis in mutated p53 cancer cells through Caspase-9 activation (2008), Cancer Sci., 99, 1455-1460.
[Zuo 2009] Zuo, Y.; Xiang, B.; Yang, J.; Sun, X.; Wang, Y.; Cang, H.; Yi, J. Oxidative modification of caspase-9 facilitates its activation via disulfide-mediated interaction with APAF-1 (2009), Cell Res., 19, 449-457.
[Laguna 2008] Laguna, A.; Aranda, S.; Barallobre, M.J.; Barhoum, R.; Fernandez, E.; Fotaki, V.; Delabar, J.M.; de la Luna, S.; de la Villa, P.; Arbones, M.L. The protein kinase DYRK1A regulates caspase-9-mediated apoptosis during retina development (2008), Dev. Cell, 15, 841-853.
[Arnault 2008] Arnault, E.; Tosca, L.; Courtot, A.M.; Doussau, M.; Pesty, A.; Finaz, C.; Allemand, I.; Lefevre, B. Caspase-2(L), caspase-9, and caspase-3 during in vitro maturation and fragmentation of the mouse oocyte (2008), Dev. Dyn., 237, 3892-3903.
[Jen 2009] Jen, C.Y.; Lin, C.Y.; Leu, S.F.; Huang, B.M. Cordycepin induced MA-10 mouse Leydig tumor cell apoptosis through caspase-9 pathway (2009), Evid. Based. Complement Alternat. Med., 2009, 1-10.
[Seifert 2008] Seifert, A.; Allan, L.A.; Clarke, P.R. DYRK1A phosphorylates caspase 9 at an inhibitory site and is potently inhibited in human cells by harmine (2008), FEBS J., 275, 6268-6280.
[Yiang 2008] Yiang, G.T.; Yu, Y.L.; Hu, S.C.; Chen, M.H.; Wang, J.J.; Wei, C.W. PKC and MEK pathways inhibit caspase-9/-3-mediated cytotoxicity in differentiated cells (2008), FEBS Lett., 582, 881-885.
[Tichy 2008] Tichy, A.; Zaskodova, D.; Pejchal, J.; Rezacova, M.; Osterreicher, J.; Vavrova, J.; Cerman, J. Gamma irradiation of human leukaemic cells HL-60 and MOLT-4 induces decrease in Mcl-1 and Bid, release of cytochrome c, and activation of caspase-8 and caspase-9 (2008), Int. J. Radiat. Biol., 84, 523-530.
[Conte da Frota 2008] Conte da Frota, M.L.; Braganhol, E.; Delgado Canedo, A.; Klamt, F.; Apel, M.A.; Mothes, B.; Lerner, C.; Oliveira Battastini, A.M.; Henriques, A.T.; Fonseca Moreira, J.C. Extracts of marine sponge Polymastia janeirensis induce oxidative cell death through a caspase-9 apoptotic pathway in human U138MG glioma cell line (2008), Invest. New Drugs, 27, 440-446.
[McDonnell 2008] McDonnell, M.A.; Abedin, M.J.; Melendez, M.; Platikanova, T.N.; Ecklund, J.R.; Ahmed, K.; Kelekar, A. Phosphorylation of murine caspase-9 by the protein kinase casein kinase 2 regulates its cleavage by caspase-8 (2008), J. Biol. Chem., 283, 20149-20158.
[Murray 2008] Murray, T.V.; McMahon, J.M.; Howley, B.A.; Stanley, A.; Ritter, T.; Mohr, A.; Zwacka, R.; Fearnhead, H.O. A non-apoptotic role for caspase-9 in muscle differentiation (2008), J. Cell Sci., 121, 3786-3793.
[Yasuda 2009] Yasuda, Y.; Saito, M.; Yamamura, T.; Yaguchi, T.; Nishizaki, T. Extracellular adenosine induces apoptosis in Caco-2 human colonic cancer cells by activating caspase-9/-3 via A(2a) adenosine receptors (2009), J. Gastroenterol., 44, 56-65.
[de Witte 2008] de Witte, M.A.; Jorritsma, A.; Swart, E.; Straathof, K.C.; de Punder, K.; Haanen, J.B.; Rooney, C.M.; Schumacher, T.N. An inducible caspase 9 safety switch can halt cell therapy-induced autoimmune disease (2008), J. Immunol., 180, 6365-6373.
[Mondragon 2008] Mondragon, L.; Orzaez, M.; Sanclimens, G.; Moure, A.; Arminan, A.; Sepulveda, P.; Messeguer, A.; Vicent, M.J.; Perez-Paya, E. Modulation of cellular apoptosis with apoptotic protease-activating factor 1 (Apaf-1) inhibitors (2008), J. Med. Chem., 51, 521-529.
[Andreoli 2009] Andreoli, V.; Trecroci, F.; La Russa, A.; Valentino, P.; Condino, F.; Latorre, V.; Nistico, R.; Pirritano, D.; Del Giudice, F.; Canino, M.; Cittadella, R.; Quattrone, A. CASP-9: A susceptibility locus for multiple sclerosis in Italy (2009), J. Neuroimmunol., 210, 100-103.
[Checinska 2009] Checinska, A.; Giaccone, G.; Rodriguez, J.A.; Kruyt, F.A.; Jimenez, C.R. Comparative proteomics analysis of caspase-9-protein complexes in untreated and cytochrome c/dATP stimulated lysates of NSCLC cells (2009), J. Proteomics, 72, 575-585.
[Aprigliano 2008] Aprigliano, I.; Dudas, J.; Ramadori, G.; Saile, B. Atorvastatin induces apoptosis by a caspase-9-dependent pathway: an in vitro study on activated rat hepatic stellate cells (2008), Liver Int., 28, 546-557.
[Zhao 2009] Zhao, J.F.; Sun, A.H.; Ruan, P.; Zhao, X.H.; Lu, M.Q.; Yan, J. Vibrio vulnificus cytolysin induces apoptosis in HUVEC, SGC-7901 and SMMC-7721 cells via caspase-9/3-dependent pathway (2009), Microb. Pathog., 46, 194-200.
[Mukherjee 2009] Mukherjee, J.J.; Gupta, S.K.; Kumar, S. Inhibition of benzopyrene-diol-epoxide (BPDE)-induced bax and caspase-9 by cadmium: role of mitogen activated protein kinase (2009), Mutat. Res., 661, 41-46.
[Levenbrown 2008] Levenbrown, Y.; Ashraf, Q.M.; Maounis, N.; Mishra, O.P.; Delivoria-Papadopoulos, M. Phosphorylation of caspase-9 in the cytosolic fraction of the cerebral cortex of newborn piglets following hypoxia (2008), Neurosci. Lett., 447, 96-99.
[Darwish 2010] Darwish, R.S.; Amiridze, N.S. Detectable levels of cytochrome C and activated caspase-9 in cerebrospinal fluid after human traumatic brain injury (2010), Neurocrit. Care, 12, 337-341.
[Jeong 2011] Jeong, H.S.; Choi, H.Y.; Lee, E.R.; Kim, J.H.; Jeon, K.; Lee, H.J.; Cho, S.G. Involvement of caspase-9 in autophagy-mediated cell survival pathway (2011), Biochim. Biophys. Acta, 1813, 80-90.
[Abou-Kandil 2011] Abou-Kandil, A.; Chamias, R.; Huleihel, M.; Godbey, W.T.; Aboud, M. Role of caspase 9 in activation of HTLV-1 LTR expression by DNA damaging agents (2011), Cell Cycle, 10, 3337-3345.
[Wu 2011] Wu, Y.; Wang, D.; Wang, X.; Wang, Y.; Ren, F.; Chang, D.; Chang, Z.; Jia, B. Caspase 3 is activated through caspase 8 instead of caspase 9 during H2O2-induced apoptosis in HeLa cells (2011), Cell. Physiol. Biochem., 27, 539-546.
[Mu 2010] Mu, Y.; Xiao, X.; Zhang, J.; Ao, J.; Chen, X. Molecular cloning and functional characterization of caspase 9 in large yellow croaker (Pseudosciaena crocea) (2010), Dev. Comp. Immunol., 34, 300-307.
[Li 2011] Li, T.; Cui, Z.B.; Ke, X.X.; Tan, J.; Li, F.F.; Li, T.; Wang, X.W.; Cui, H.J. Essential role for p53 and caspase-9 in DNA damaging drug-induced apoptosis in neuroblastoma IMR32 cells (2011), DNA Cell Biol., 30, 1045-1050.
[Du 2012] Du, R.H.; Cui, J.T.; Wang, T.; Zhang, A.H.; Tan, R.X. Trichothecin induces apoptosis of HepG2 cells via caspase-9 mediated activation of the mitochondrial death pathway (2012), Toxicon, 59, 143-150.
[Gao 2013] Gao, D.; Xu, Z.; Zhang, X.; Wang, H.; Wang, Y.; Min, W. Molecular cloning, immunohistochemical localization, characterization and expression analysis of caspase-9 from the purse red common carp (Cyprinus carpio) exposed to cadmium (2013), Aquat. Toxicol., 142-143, 53-62.
[Bourguet 2014] Bourguet, C.B.; Boulay, P.L.; Claing, A.; Lubell, W.D. Design and synthesis of novel azapeptide activators of apoptosis mediated by caspase-9 in cancer cells (2014), Bioorg. Med. Chem. Lett., 24, 3361-3365.
[Huber 2012a] Huber, K.L.; Ghosh, S.; Hardy, J.A. Inhibition of caspase-9 by stabilized peptides targeting the dimerization interface (2012), Biopolymers, 98, 451-465.
[Lu 2014] Lu, E.P.; McLellan, M.; Ding, L.; Fulton, R.; Mardis, E.R.; Wilson, R.K.; Miller, C.A.; Westervelt, P.; DiPersio, J.F.; Link, D.C.; Walter, M.J.; Ley, T.J.; Graubert, T.A. Caspase-9 is required for normal hematopoietic development and protection from alkylator-induced DNA damage in mice (2014), Blood, 124, 3887-3895.
[Brentnall 2013] Brentnall, M.; Rodriguez-Menocal, L.; De Guevara, R.L.; Cepero, E.; Boise, L.H. Caspase-9, caspase-3 and caspase-7 have distinct roles during intrinsic apoptosis (2013), BMC Cell Biol., 14, 32.
[Nie 2014] Nie, C.; Luo, Y.; Zhao, X.; Luo, N.; Tong, A.; Liu, X.; Yuan, Z.; Wang, C.; Wei, Y. Caspase-9 mediates Puma activation in UCN-01-induced apoptosis (2014), Cell Death Dis., 5, e1495.
[Wuerstle 2012] Wuerstle, M.L.; Laussmann, M.A.; Rehm, M. The central role of initiator caspase-9 in apoptosis signal transduction and the regulation of its activation and activity on the apoptosome (2012), Exp. Cell Res., 318, 1213-1220.
[Blanch 2014] Blanch, R.J.; Ahmed, Z.; Thompson, A.R.; Akpan, N.; Snead, D.R.; Berry, M.; Troy, C.M.; Scott, R.A.; Logan, A. Caspase-9 mediates photoreceptor death after blunt ocular trauma (2014), Invest. Ophthalmol. Vis. Sci., 55, 6350-6357.
[Huber 2012b] Huber, K.L.; Hardy, J.A. Mechanism of zinc-mediated inhibition of caspase-9 (2012), Protein Sci., 21, 1056-1065.
[Wei 2015] Wei, X.; Li, Q.; Han, Z.; Lin, D.; Yu, P. Differences in caspase-8 and -9 activity and sperm motility in infertile males of Li nationality in China (2015), Int. J. Clin. Exp. Med., 8, 4721-4726 .
[Diaconu 2017] Diaconu, I.; Ballard, B.; Zhang, M.; Chen, Y.; West, J.; Dotti, G.; Savoldo, B. Inducible caspase-9 selectively modulates the toxicities of CD19-specific chimeric antigen receptor-modified T cells (2017), Mol. Ther., 25, 580-592 .